# NUFIP1
Organism: Homo sapiens

Complexes listed under this subunit:
- ZNHIT3, NUFIP1 [PDB, hu.MAP, hu.MAP2; PDB:5l85]
- transcription elongation factor complex: ELL2, ELP1, ERCC6, CDK9, ELL, ELOA, TCEA2, ELP2, ELP4, ELP3, ELL3, NUFIP1, TTF2 [Compleat; PMID 9326587, 11714725, 10866664, 15107825, 8566795, 9748214, 10882741]